# hsa-miR-216a-3p

Organism: Homo sapiens
Source: miRTarBase
Content: experimentally tested microRNA to target interactions; genes are those of the organism named

Repressed targets with strong evidence (5):
- SNHG1 (small nucleolar RNA host gene 1): Luciferase reporter assay, Western blotting, qRT-PCR; PMID 34164485
- ACTL6A (actin like 6A): Luciferase reporter assay, Western blotting, qRT-PCR; PMID 32401366
- SMAD7 (SMAD family member 7): Luciferase reporter assay, Western blotting, Immunofluorescence, qRT-PCR; PMID 31798627
- BAX (BCL2 associated X, apoptosis regulator): Luciferase reporter assay, Western blotting, qRT-PCR; PMID 34164485
- SNIP1 (Smad nuclear interacting protein 1): Luciferase reporter assay, Western blotting, Immunofluorescence, qRT-PCR; PMID 31798627

Weak evidence from HITS-CLIP, PMID 19536157 (8):
BAG2, CCDC59, KBTBD11, LOXL2, PNKD, RGS6, TP53INP2, ZNF394

Weak evidence from HITS-CLIP, PMID 21572407 (1):
- DYNC2LI1 (dynein cytoplasmic 2 light intermediate chain 1)

Weak evidence from HITS-CLIP, PMID 22927820 (1):
PKD1

Weak evidence from HITS-CLIP, PMID 23313552 (12):
ALG14, ZNF329, SRPRA, NDST1, IHO1, DBR1, TOPBP1, LDLR, RUNX1, LNPEP, RPS24, SOS1

Weak evidence from HITS-CLIP, PMID 23824327 (38):
ADAMTS5, ATP5F1A, C17orf75, CCR4, COX18, CYP20A1, DARS1, EMC3, HINT1, IMP4, KIN, KREMEN1, MAPKAPK5, MOB3A, MPRIP, MYO1F, NR2F2, OR7D2, POLR1B, POPDC2, PRRG4, R3HDM2, RBBP4, RILPL1, S1PR2,
SERPING1, SLC26A2, SLC6A17, SPINDOC, SSR1, TIMM10, TMEM120B, TMEM192, TNFSF15, WDR55, YWHAZ, ZNF562, ZYG11B

Weak evidence from HITS-CLIP, PMID 24906430 (1):
- PDE3A (phosphodiesterase 3A)

Weak evidence from HITS-CLIP, PMID 27418678 (1):
MPI

Weak evidence from PAR-CLIP, PMID 20371350 (11):
- ABHD17C (abhydrolase domain containing 17C, depalmitoylase)
- CNNM4 (cyclin and CBS domain divalent metal cation transport mediator 4)
- EIF2S2 (eukaryotic translation initiation factor 2 subunit beta)
- H3-5 (H3.5 histone)
- HNRNPF (heterogeneous nuclear ribonucleoprotein F)
- PAIP2 (poly(A) binding protein interacting protein 2)
- RO60 (Ro60, Y RNA binding protein)
- SDE2 (spliceosome associated SDE2)
- SERTAD2 (SERTA domain containing 2)
- SP1 (Sp1 transcription factor)
- USP25 (ubiquitin specific peptidase 25)

Weak evidence from PAR-CLIP, PMID 21572407 (15):
ADORA2B BCL2L15 CCNK EIF5A2 EN2 HOXB3 LIFR NR1D2 PCTP RGPD4 SLC39A7 TPPP TSPAN13 UGCG VPS4B

Weak evidence from PAR-CLIP, PMID 22012620 (14):
TLNRD1, GPATCH11, TOMM40L, SLC1A4, MBL2, RNF152, CD2AP, HAL, DDAH1, TIGD2, PROX2, KRTAP13-2, METTL8, ZFHX3

Weak evidence from PAR-CLIP, PMID 22100165 (2):
CDH6, TMEM167A

Weak evidence from PAR-CLIP, PMID 22291592 (1):
- ZBTB20 (zinc finger and BTB domain containing 20)

Weak evidence from PAR-CLIP, PMID 23446348 (10):
- AP3S2 (adaptor related protein complex 3 subunit sigma 2)
- ARPIN-AP3S2 (ARPIN-AP3S2 readthrough)
- EIF5 (eukaryotic translation initiation factor 5)
- FBXO6 (F-box protein 6)
- FZD9 (frizzled class receptor 9)
- HOXA10 (homeobox A10)
- NCAPD2 (non-SMC condensin I complex subunit D2)
- PPP1R14C (protein phosphatase 1 regulatory inhibitor subunit 14C)
- TMBIM6 (transmembrane BAX inhibitor motif containing 6)
- TXNIP (thioredoxin interacting protein)

Weak evidence from PAR-CLIP, PMID 23592263 (89):
- FBLN5 (fibulin 5)
- TMED5 (transmembrane p24 trafficking protein 5)
- TNPO1 (transportin 1)
- TOR2A (torsin family 2 member A)
- TCIM (transcriptional and immune response regulator)
- MKNK2 (MAPK interacting serine/threonine kinase 2)
- ZNF573 (zinc finger protein 573)
- WDCP (WD repeat and coiled coil containing)
- ANKRD40 (ankyrin repeat domain 40)
- GOLGA8B (golgin A8 family member B)
- AKIRIN1 (akirin 1)
- KIAA1191 (KIAA1191)
- PITHD1 (PITH domain containing 1)
- TSEN54 (tRNA splicing endonuclease subunit 54)
- ZFP36L1 (ZFP36 like 1 zinc finger CCCH-type)
- DYRK3 (dual specificity tyrosine phosphorylation regulated kinase 3)
- RAP1B (RAP1B, member of RAS oncogene family)
- LIN54 (lin-54 DREAM MuvB core complex component)
- PSPC1 (paraspeckle component 1)
- WRN (WRN RecQ like helicase)
- RREB1 (ras responsive element binding protein 1)
- PDIA5 (protein disulfide isomerase family A member 5)
- TAOK1 (TAO kinase 1)
- WASL (WASP like actin nucleation promoting factor)
- LONRF1 (LON peptidase N-terminal domain and ring finger 1)
- TGFBR1 (transforming growth factor beta receptor 1)
- DDI2 (DDI proteasomal shuttling factor 2)
- KAT7 (lysine acetyltransferase 7)
- FAM217B (family with sequence similarity 217 member B)
- ZNF800 (zinc finger protein 800)
- TMEM68 (transmembrane protein 68)
- BEX3 (brain expressed X-linked 3)
- CABLES1 (Cdk5 and Abl enzyme substrate 1)
- MMS22L (MMS22 like, DNA repair protein)
- SHOC2 (SHOC2 leucine rich repeat scaffold protein)
- DYNLL2 (dynein light chain LC8-type 2)
- HMGA1 (high mobility group AT-hook 1)
- GBA1 (glucosylceramidase beta 1)
- HLA-DRA (major histocompatibility complex, class II, DR alpha)
- ITSN2 (intersectin 2)
- DGS2 (DiGeorge syndrome/velocardiofacial syndrome complex 2)
- SRSF1 (serine and arginine rich splicing factor 1)
- ZNF385A (zinc finger protein 385A)
- TGFBR3 (transforming growth factor beta receptor 3)
- APPBP2 (amyloid beta precursor protein binding protein 2)
- AKR7A2 (aldo-keto reductase family 7 member A2)
- TMTC3 (transmembrane O-mannosyltransferase targeting cadherins 3)
- PDHX (pyruvate dehydrogenase complex component X)
- PPIF (peptidylprolyl isomerase F)
- ZNF148 (zinc finger protein 148)
- LSM1 (LSM1 homolog, mRNA degradation associated)
- FOXN2 (forkhead box N2)
- NAA50 (N-alpha-acetyltransferase 50, NatE catalytic subunit)
- CANX (calnexin)
- HMOX1 (heme oxygenase 1)
- SFXN4 (sideroflexin 4)
- SNRNP27 (small nuclear ribonucleoprotein U4/U6.U5 subunit 27)
- NLN (neurolysin)
- SETD3 (SET domain containing 3, actin N3(tau)-histidine methyltransferase)
- ILK (integrin linked kinase)
- TGOLN2 (trans-golgi network protein 2)
- DAZAP2 (DAZ associated protein 2)
- COASY (Coenzyme A synthase)
- STARD7 (StAR related lipid transfer domain containing 7)
- LYSMD3 (LysM domain containing 3)
- TAGLN2 (transgelin 2)
- ELL2 (elongation factor for RNA polymerase II 2)
- MKLN1 (muskelin 1)
- AP3D1 (adaptor related protein complex 3 subunit delta 1)
- APEX1 (apurinic/apyrimidinic endodeoxyribonuclease 1)
- ZFP1 (ZFP1 zinc finger protein)
- SGPL1 (sphingosine-1-phosphate lyase 1)
- SUZ12 (SUZ12 polycomb repressive complex 2 subunit)
- ITCH (itchy E3 ubiquitin protein ligase)
- JMY (junction mediating and regulatory protein, p53 cofactor)
- PEG10 (paternally expressed 10)
- CSRP2 (cysteine and glycine rich protein 2)
- USP46 (ubiquitin specific peptidase 46)
- DDX6 (DEAD-box helicase 6)
- AGTRAP (angiotensin II receptor associated protein)
- WEE1 (WEE1 G2 checkpoint kinase)
- TMEM91 (transmembrane protein 91)
- DCAF7 (DDB1 and CUL4 associated factor 7)
- NUS1 (NUS1 dehydrodolichyl diphosphate synthase subunit)
- MRPS27 (mitochondrial ribosomal protein S27)
- NDUFC2-KCTD14 (NDUFC2-KCTD14 readthrough)
- TBC1D2B (TBC1 domain family member 2B)
- GPAM (glycerol-3-phosphate acyltransferase, mitochondrial)
- SUCO (SUN domain containing ossification factor)

Weak evidence from PAR-CLIP, PMID 24398324 (13):
- ADD1 (adducin 1)
- ARL5B (ARF like GTPase 5B)
- C6orf120 (chromosome 6 open reading frame 120)
- CHEK2 (checkpoint kinase 2)
- GNG12 (G protein subunit gamma 12)
- H3-3B (H3.3 histone B)
- HSPB8 (heat shock protein family B (small) member 8)
- LRATD2 (LRAT domain containing 2)
- NEURL1B (neuralized E3 ubiquitin protein ligase 1B)
- PLAGL2 (PLAG1 like zinc finger 2)
- SLC46A3 (solute carrier family 46 member 3)
- TP53INP1 (tumor protein p53 inducible nuclear protein 1)
- TSPYL1 (TSPY like 1)

Weak evidence from PAR-CLIP, PMID 26701625 (10):
- ZBTB37 (zinc finger and BTB domain containing 37)
- ATPAF1 (ATP synthase mitochondrial F1 complex assembly factor 1)
- FRYL (FRY like transcription coactivator)
- RETREG2 (reticulophagy regulator family member 2)
- SLC16A1 (solute carrier family 16 member 1)
- VPS26B (VPS26 retromer complex component B)
- GDF15 (growth differentiation factor 15)
- SEC16A (SEC16 homolog A, endoplasmic reticulum export factor)
- WDTC1 (WD and tetratricopeptide repeats 1)
- RNF187 (ring finger protein 187)

Weak evidence from PAR-CLIP, PMID 27292025 (17):
- MCRIP2 (MAPK regulated corepressor interacting protein 2)
- SFXN1 (sideroflexin 1)
- DSC3 (desmocollin 3)
- GPI (glucose-6-phosphate isomerase)
- RABGAP1 (RAB GTPase activating protein 1)
- CCNT1 (cyclin T1)
- PRXL2B (peroxiredoxin like 2B)
- CREB5 (cAMP responsive element binding protein 5)
- SSX2B (SSX family member 2B)
- MACC1 (MET transcriptional regulator MACC1)
- FLCN (folliculin)
- TBC1D24 (TBC1 domain family member 24)
- IFITM1 (interferon induced transmembrane protein 1)
- SDK2 (sidekick cell adhesion molecule 2)
- SSX2 (SSX family member 2)
- PROSER3 (proline and serine rich 3)
- NUP93 (nucleoporin 93)
